Pathway figure: PI3K, cell cycle, and ER pathways crosstalk in HR+ HER- BC
Paper: New Emerging Therapies Targeting PI3K/AKT/mTOR/PTEN Pathway in Hormonal Receptor-Positive and HER2-Negative Breast Cancer—Current State and Molecular Pathology Perspective. Liu Liu, et al. Cancers (Basel). 2025 Jan;17(1). PMC11718791, F2
Candidate Homo sapiens genes, from OCR of the figure and alias matching: AKT1, TSC1, PDK1, PTEN, CDK4, CDK6, CCND1

Caption: PI3K, cell cycle, and ER pathways crosstalk in HR+ HER- BC. AKT1 phosphorates ER and activates the ligand-independent ER pathway. ER can bind p85 and increase PI3K pathway signaling. The CCND1/CDK4/6 complex phosphorylates Rb and can negatively regulate the TSC1/2 complex to activate mTORC1. A dynamic complex network is formed in cancer cells due to the regulation of many substrates and crosstalk between components within the pathway or the communication with other signaling pathways. ER and cell cycle pathway components are present in gray. The interplay between PI3K and cell cycle or ER pathway is indicated by dotted lines. (Figure created in BioRender.com)
